MNXR154351: Acyl-CoA dehydrogenase (18:3(9Z,12Z,15Z))

Reaction: (2E,9Z,12Z,15Z)-octadecatetraenoyl-CoA + FADH2 = (9Z,12Z,15Z)-octadecatrienoyl-CoA + FAD
Not balanced or not checked.
Compounds:
- (2E,9Z,12Z,15Z)-octadecatetraenoyl-CoA (MNXM1093486; biggM:od291215coa)
- FADH2 (MNXM1105762; chebi:58307), C27H33N9O15P2, charge -2, SMILES CC1=CC2=C(C=C1C)N(C[C@H](O)[C@H](O)[C@H](O)COP(=O)([O-])OP(=O)([O-])OC[C@H]1O[C@@H](N3C=NC4=C3N=CN=C4N)[C@H](O)[C@@H]1O)C1=C(N2)C(=O)NC(=O)N1
- (9Z,12Z,15Z)-octadecatrienoyl-CoA (MNXM1104785; chebi:74034), C39H60N7O17P3S, charge -4, SMILES CC/C=C\C/C=C\C/C=C\CCCCCCCC(=O)SCCNC(=O)CCNC(=O)[C@H](O)C(C)(C)COP(=O)([O-])OP(=O)([O-])OC[C@H]1O[C@@H](N2C=NC3=C2N=CN=C3N)[C@H](O)[C@@H]1OP(=O)([O-])[O-]
- FAD (MNXM1364149; chebi:57692), C27H33N9O15P2, charge 0, SMILES CC1=CC2=C(C=C1C)N(C[C@H](O)[C@H](O)[C@H](O)COP(=O)(O)OP(=O)(O)OC[C@H]1O[C@@H](N3C=NC4=C3N=CN=C4N)[C@H](O)[C@@H]1O)C1=NC(=O)NC(=O)C1=N2

The same reaction in each source database:
- BiGG ACOADH183_9Z12Z15Z_m (Acyl-CoA dehydrogenase (18:3(9Z,12Z,15Z))): Flavin adenine dinucleotide reduced + (2E,9Z,12Z,15Z)-octadecatetraenoyl-CoA = Flavin adenine dinucleotide oxidized + Alpha-Linolenoyl-CoA
